MAST2 (Homo sapiens): relations recorded in HumanCyc
Pathway Commons derived these pairs by rule from the database's reactions. Any PMIDs belong to those reactions, and may not test the pair.

MAST2 catalyses a step that follows the step catalysed by OGA [PMID 11788610].